# The Equilibrative Nucleoside Transporter (ENT) Family (TC 2.A.57)

Transporter Classification Database family. Class 2: Electrochemical Potential-driven Transporters; subclass 2.A: Porters (uniporters, symporters, antiporters). Superfamily: Major Facilitator (MFS) Superfamily.

Several members of the ENT family (Pfam CLN3) have been functionally characterized (Engel et al., 2004Griffiths et al., 1997b; Mäser et al., 1999; Sundaram et al., 1998; Vasudevan et al., 1998). The hENT1 is of human placental origin, is 456 amino acyl residues long and possesses 11 TMSs. It has an N-terminal mitochondrial targetting sequence and is expressed in the mitochondria and other organelles of many human tissues. Homologues have been sequenced from yeast, protozoa, plants, nematodes and mammals. Most characterized plant (and probably lower eukaryotic) ENTs act in a concentrative manner, defying their name (Girke et al. 2015). C. elegans possesses at least five such homologues. Among these are the two smaller nucleolar ''''delayed early response'''' gene products, HNP36, sequenced from humans and mice (Williams and Lanahan, 1995). The hENT1 and rENT1 proteins appear to exhibit broad specificity for purine and pyrimidine nucleosides and cytotoxic nucleoside analogues used in cancer and viral chemotherapy. Some are sensitive and others are insensitive to inhibition by nitrobenzyl thioinosine. hENT2 has higher affinity for adenosine, inosine and hypoxanthine than hENT1 but lower affinity for other nucleosides. Both human and rat isoforms of hENT1 are cell surface and organellar localized being found in mitochondria, nuclear envelopes and lysosomes. One, PMAT (TC #2.A.57.1.5), transports monoamines, probably by an H+ symport mechanism. Nucleoside drug analogues and inhibitors used in cancer chemotherapy include docetaxel, uridine-furane and S-(4-nitrobenzyl)-6-thioinosine (Drápela et al. 2018).

Nucleoside transporters have been identified in Trypanosoma brucei and Leishmania donovani. They transport adenosine and probably other nucleosides and nucleobases as well as several drugs. When reconstituted in yeast, one (called TbAT1) catalyzes adenosine uptake and confers susceptibility to melaminophenyl arsenicals. Tyrpanocide drug-resistant tyrpanosomes have a mutated TbAT1 gene. These protozoan proteins are 460-500 residues long and exhibit 10 putative TMSs. The three Leishmania donovani paralogues (NT1.1, NT1.2 and NT2) are all electrogenic proton symporters (Stein et al., 2003).

The 7 known human nucleosides transporters (hNTs) exhibit varying permeant selectivities and are found into 2 protein families: the solute carrier (SLC) 29 (SLC29A1, SLC29A2, SLC29A3, SLC29A4) and SLC28 (SLC28A1, SLC28A2, SLC28A3) proteins, otherwise known, respectively, as the human equilibrative NTs (hENTs, hENT1, hENT2, hENT3, hENT4) and human concentrative NTs (hCNTs, hCNT1, hCNT2, hCNT3) (Elwi et al., 2006). The well characterized hENTs (hENT1 and hENT2) are bidirectional facilitative diffusion transporters in plasma membranes; hENT3 and hENT4 are much less well known, although hENT3, found in lysosomal membranes, transports nucleosides and is pH dependent. hENT4-PMAT is a H+/adenosine cotransporter as well as a monoamine-organic cation transporter. The 3 hCNTs are unidirectional secondary active Na+/nucleoside cotransporters. In renal epithelial cells, hCNT1, hCNT2, and hCNT3, at apical membranes, and hENT1 and hENT2 at basolateral membranes, apparently work in concert to mediate reabsorption of nucleosides from lumen to blood, driven by Na+ gradients. Secretion of some physiological nucleosides, therapeutic nucleoside analog drugs, and nucleotide metabolites of therapeutic nucleoside and nucleobase drugs likely occurs through various xenobiotic transporters in renal epithelia, including organic cation transporters, organic anion transporters, multidrug resistance related proteins, and multidrug resistance proteins. Mounting evidence suggests that hENT1 may have a presence at both apical and basolateral membranes of renal epithelia, and thus may participate in both selective secretory and reabsorptive fluxes of nucleosides (Elwi et al., 2006).

Juvenile neuronal ceroid lipofuscinosis (JNCL) is a fatal childhood-onset neurodegenerative disorder caused by mutations in ceroid lipofuscinosis neuronal-3 (CLN3), a transmembrane protein of unresolved function. There may be blood-brain barrier (BBB) defects in JNCL. Cln3 is expressed in mouse brain endothelium. Tecedor et al. 2013 showed that CLN3 is necessary for normal trafficking of the microdomain-associated proteins caveolin-1, syntaxin-6, and multidrug resistance protein 1 (MDR1) in brain endothelial cells. CLN3-null cells have reduced caveolae, and impaired caveolae- and MDR1-related functions including endocytosis, drug efflux, and cell volume regulation. They also detected an abnormal blood-brain barrier response to osmotic stress in vivo and proposed that CLN3 facilitates golgi-to-plasma membrane transport of microdomain-associated proteins.

The best-characterized members of the human Ent family, hENT1 and hENT2, possess similar broad permeant selectivities for purine and pyrimidine nucleosides, but hENT2 also efficiently transports nucleobases. hENT3 has a similar broad permeant selectivity for nucleosides and nucleobases and appears to function in intracellular membranes, including lysosomes. hENT4 is uniquely selective for adenosine, and also transports a variety of organic cations. hENT3 and hENT4 are pH sensitive and optimally active under acidic conditions. ENTs, including those in parasitic protozoa, function in nucleoside and nucleobase uptake for salvage pathways of nucleotide synthesis and, in humans, are also responsible for the cellular uptake of nucleoside analogues used in the treatment of cancers and viral diseases. By regulating the concentration of adenosine available to cell surface receptors, mammalian ENTs additionally influence physiological processes ranging from cardiovascular activity to neurotransmission (Young et al. 2008).

The purinergic signaling molecule adenosine (Ado) modulates many physiological and pathological functions in the brain. Wu et al. 2023 discovered that the neuronal activity-induced extracellular Ado elevation is due to direct Ado release from somatodendritic compartments of neurons, rather than from the axonal terminals, in the hippocampus. Pharmacological and genetic manipulations revealed that Ado release depends on equilibrative nucleoside transporters but not the conventional vesicular release mechanisms. Compared with the fast-vesicular glutamate release, the Ado release is slow (~40 s) and requires calcium influx through L-type calcium channels. Thus, second-to-minute local Ado release from the somatodendritic compartments of neurons serve modulatory functions as a retrograde signal (Wu et al. 2023).

Recessive inheritance of loss of function mutations in CLN3 (TC# 2.A.57.5.8) are responsible for juvenile neuronal ceroid lipofuscinosis (Batten disease, or CLN3 disease), a fatal childhood onset neurodegenerative disease causing vision loss, seizures, progressive dementia, motor function loss and premature death (Cotman and Lefrancois 2021). CLN3 localizes to endosomes and lysosomes, and defects in endocytosis, autophagy, and lysosomal function are common findings in CLN3-deficiency model systems. Cotman and Lefrancois 2021 summarized the understanding of the CLN3 protein interaction network and discuss how this knowledge is starting to delineate the molecular pathogenesis of CLN3 disease. Accumulating evidence points towards CLN3 playing a role in regulation of the cytoskeleton and cytoskeletal associated proteins to tether cellular membranes, regulation of membrane complexes such as channels/transporters, and modulating the functions of small GTPases to effectively mediate vesicular movement and membrane dynamics.

The generalized transport reaction catalyzed by well characterized ENT family members is:

Nucleoside (out) → Nucleoside (in)